Automatic matches of the figure's words to Mus musculus gene names (unchecked): Traf6, pr, Ccnd1

Caption: The mechanism depicted is based on work with the mouse mammary gland as an experimental model. RANKL is a direct target of PR induced by progesterone (P4) and is then released to interact with the RANK receptor on either PR+ or nearby PR− cells. In PR− cells, RANKL activates the downstream IKK/IkB/NFkB/cyclin D1 signaling pathway to stimulate proliferation. RANKL does not generate a sustained activation of the NFkB/cyclin D1 proliferative pathway in PR+ cells due to the suppressive actions of TGFβ and/or other unknown mechanisms.
Paper: The Biology of Progesterone Receptor in the Normal Mammary gland and in Breast Cancer. Alison Obr, et al. Mol Cell Endocrinol. ;357(1-2):4-17. PMC3318965, Figure 1
Pathway figure: Biology of Progesterone Receptor in the Normal Mammary gland and in Breast Cancer
